Organism: Bos taurus
Type: enzyme
General function: Involved in calcium ion binding

Associated metabolites
Calcium

Protein: LOC515336 protein (gene LOC515336, UniProt A6QPE9, BMDBP02831)